CPD-14931 (cpd36501) in ModelSEED biochemistry

formula C20H21N7O7R, charge -1; SMILES *C(=O)CC[C@H](NC(=O)c1ccc(N(C=O)C[C@H]2CN=C3N=C(N)NC(=O)[C@]3(O)N2)cc1)C(=O)[O-]

Synonyms: 4a-hydroxy-10-formyltetrahydrofolate; 4a-hydroxy-N10-formyltetrahydrofolate; a 10-formyltetrahydrofolate-4a-carbinolamine

MetaCyc CPD-14931

Formed in:
- O2 + L-Phenylalanine + FORMYL-THF-GLU-N <=> L-Tyrosine + CPD-14931 (rxn43606)
Consumed in:
- CPD-14931 <=> H2O + 10-FORMYL-DIHYDROFOLATE-GLU-N (rxn45995, EC 4.2.1.96)